MICA-NKG2D mediated NK cell cytotoxicity (Human)
GO-CAM causal activity model. Organism: Homo sapiens.

Activities in causal order:
1. receptor ligand activity, enabled by MICA [direct assay: PMID 11777960]
   input: KLRK1 [PMID 11777960]
   occurs in: plasma membrane (part of endothelial cell) [PMID 10363723]
   part of: natural killer cell mediated cytotoxicity [PMID  21928280]
   directly positively regulates (+) step 2 (KLRK1 signaling receptor activity) [direct assay: PMID 11777960]

2. signaling receptor activity, enabled by KLRK1 [direct assay: PMID 17562706]
   input: HCST [PMID 10426994]
   occurs in: plasma membrane (part of mature NK T cell) [PMID 17562706]
   part of: natural killer cell mediated cytotoxicity [PMID 17562706]
   directly positively regulates (+) step 3 (HCST protein-macromolecule adaptor activity) [direct assay: PMID 17562706]

3. protein-macromolecule adaptor activity, enabled by HCST [direct assay: PMID 16582911]
   input: PIK3R1 [PMID 16582911]; VAV1 [PMID 16582911]; GRB2 [PMID 16582911]
   occurs in: plasma membrane (part of mature NK T cell) [PMID 15894612]
   part of: natural killer cell mediated cytotoxicity [PMID 16582911]
   directly positively regulates (+) step 6 (PIK3R1 phosphatidylinositol 3-kinase regulator activity) [direct assay: PMID 16582911]; step 5 (GRB2 guanyl-nucleotide exchange factor adaptor activity) [direct assay: PMID 16582911]; step 4 (VAV1 guanyl-nucleotide exchange factor activity) [direct assay: PMID 16582911]

4. guanyl-nucleotide exchange factor activity, enabled by VAV1 [direct assay: PMID 8990121]
   occurs in: cytoplasm (part of mature NK T cell) [PMID 1311423]
   part of: natural killer cell mediated cytotoxicity [PMID 16582911]

5. guanyl-nucleotide exchange factor adaptor activity, enabled by GRB2 [direct assay: PMID 8386805]
   occurs in: cytoplasm (part of mature NK T cell) [PMID 21179510]
   part of: natural killer cell mediated cytotoxicity [PMID 16582911]

6. phosphatidylinositol 3-kinase regulator activity, enabled by PIK3R1 [sequence similarity: GO_REF:0000024]
   occurs in: cytoplasm (part of mature NK T cell) [PMID 20348923]
   part of: natural killer cell mediated cytotoxicity [PMID 16582911]

Gene products: GRB2, HCST, KLRK1, MICA, PIK3R1, VAV1